Alpha-ribazole biosynthesis in Escherichia coli (strain ATCC 8739 / DSM 1576 / NBRC 3972 / NCIMB 8545 / WDCM 00012 / Crooks)

Class: Nucleoside biosynthesis

Sub-pathway: alpha-ribazole from 5,6-dimethylbenzimidazole
Step 1 of 2: Nicotinate-nucleotide--dimethylbenzimidazole phosphoribosyltransferase, gene cobT (EcolC_1637), UniProt B1IZQ9, EC 2.4.2.21
  5,6-dimethylbenzimidazole + nicotinate beta-D-ribonucleotide = alpha-ribazole 5'-phosphate + nicotinate + H(+) [RHEA:11196]
  Evidence for the pathway: by sequence model
